Tpk1 (MGI:MGI:1352500)
GO-CAM causal activity model. Organism: Mus musculus.

Annotated activities:
- Tpk1 acts causally upstream of or within thiamine metabolic process [direct assay: PMID 10567383]
- Tpk1 has thiamine diphosphokinase activity [direct assay: PMID 10567383]